Pathway figure: Iridin Induces G2/M Phase Cell Cycle Arrest and Extrinsic Apoptotic Cell Death through PI3K/AKT Signaling Pathway in AGS Gastric Cancer Cells
Paper: Iridin Induces G2/M Phase Cell Cycle Arrest and Extrinsic Apoptotic Cell Death through PI3K/AKT Signaling Pathway in AGS Gastric Cancer Cells. Pritam-Bhagwan Bhosale, et al. Molecules. 2021 May;26(9):2802. PMC8126061, SF1
Possible Homo sapiens genes, matched automatically to the figure's text: FAS, CDC25C, CDK1, CCNB1

Caption: Schematic diagram representing the anticancer mechanism of iridin on AGS cells through induction of G2/M phase cell cycle arrest, apoptosis by inhibition of PI3K/AKT pathway.
